Reaction: Kdo-lipid A (MNXM18817) [side 1] + H(+) (MNXM1) [side 2] + ADP (MNXM40333) [side 2] + phosphate (MNXM9) [side 2] = Kdo-lipid A (MNXM18817) [side 2] + ATP (MNXM3) [side 2] + H2O (WATER) [side 2]
Mass and charge balanced. Transport between compartments.
Compounds:
- Kdo-lipid A (MNXM18817; metacycM:CPD-12903), C102H185N2O32P2, charge -5, SMILES CCCCCCCCCCCCCC(=O)O[C@H](CCCCCCCCCCC)CC(=O)O[C@@H]1[C@@H](NC(=O)C[C@@H](CCCCCCCCCCC)OC(=O)CCCCCCCCCCC)[C@H](OC[C@H]2O[C@H](OP(=O)([O-])[O-])[C@H](NC(=O)C[C@H](O)CCCCCCCCCCC)[C@@H](OC(=O)C[C@H](O)CCCCCCCCCCC)[C@@H]2O)O[C@H](CO[C@]2(C(=O)[O-])C[C@@H](O)[C@@H](O)[C@@H]([C@H](O)CO)O2)[C@H]1OP(=O)([O-])[O-]
- H(+) (MNXM1; mnx:PROTON), H, charge 1, SMILES [H+]
- ADP (MNXM40333; chebi:456216), C10H12N5O10P2, charge -3, SMILES NC1=NC=NC2=C1N=CN2[C@@H]1O[C@H](COP(=O)([O-])OP(=O)([O-])[O-])[C@@H](O)[C@H]1O
- phosphate (MNXM9; chebi:43474), HO4P, charge -2, SMILES [H]OP(=O)([O-])[O-]
- ATP (MNXM3; chebi:30616), C10H12N5O13P3, charge -4, SMILES NC1=NC=NC2=C1N=CN2[C@@H]1O[C@H](COP(=O)([O-])OP(=O)([O-])OP(=O)([O-])[O-])[C@@H](O)[C@H]1O
- H2O (WATER; mnx:WATER), H2O, charge 0, SMILES [H]O[H]

The same reaction in each source database:
- ModelSEED: H2O [inside] + ATP [inside] + KDO-lipid A [inside] = ADP [inside] + Phosphate [inside] + H+ [inside] + KDO-lipid A [outside]

Names: ATP phosphohydrolase (lipopolysaccharide-exporting); 3.6.3.39-RXN.cp.metaexp.CPD-12903_CPD-12903; lipopolysaccharide-transporting ATPase
EC numbers: 3.6.3.39 (Transferred entry: 7.5.2.5)
Source identifiers: ModelSEED rxn18681
MetaNetX MNXR174987
